Reaction: plastocyanin:ferredoxin oxidoreductase (light-dependent)
KEGG reaction R09542

Equation:
Reduced plastocyanin + Oxidized ferredoxin + hn <=> Oxidized plastocyanin + Reduced ferredoxin

Compounds:
* Reduced ferredoxin (C00138)
* Oxidized ferredoxin (C00139)
* hn (C00205)
* Reduced plastocyanin (C03025)
* Oxidized plastocyanin (C03162)

Pathways:
* Metabolic pathways (map01100)

Modules:
* Photosystem I (M00163)

Enzymes:
* photosystem I (EC 1.97.1.12)

Orthologs:
* photosystem I P700 chlorophyll a apoprotein A1 (psaA, K02689): Arabidopsis psaA
* photosystem I P700 chlorophyll a apoprotein A2 (psaB, K02690): Arabidopsis psaB
* photosystem I iron-sulfur center (psaC, K02691): Arabidopsis psaC

Cross-references:
* RHEA: 30410
